Curated chemical-gene interactions, Comparative Toxicogenomics Database
Organism: Dugesia japonica

Effects on cell and tissue processes:
- the compound results in decreased cholinesterase activity, in Body Regions (PMID 29167930, 36173421)
- the compound results in decreased locomotion involved in locomotory behavior (PMID 29167930)
- the compound results in increased multicellular organism adhesion to substrate (PMID 29167930)
- the compound results in decreased response to heat (PMID 29167930)

Compound: Diazinon (MeSH D003976)
